A lipid-related gene of Mus musculus (LIPID MAPS Proteome Database).

Function: Low affinity receptor for N-formyl-methionyl peptides. Receptor for lipoxin A4. May have an olfactory function associated with the identification of pathogens or of pathogenic states. {ECO:0000269 PubMed:19387439}.
Similarity: Belongs to the G-protein coupled receptor 1 family. {ECO:0000255 PROSITE-ProRule:PRU00521}.
Subcellular Location: Cell membrane; Multi-pass membrane protein.
Tissue Specificity: Expressed exclusively in vomeronasal neurons (PubMed:19387439 and PubMed:19497865). Expressed in 0.6 % of a subset of sensory neurons located in the basal layer of the vomeronasal organ. Each neuron appears to express only one receptor gene. Expressed mostly in neutrophils, followed by spleen and lung and expressed at very low levels in heart and liver (PubMed:19387439). {ECO:0000269 PubMed:19387439, ECO:0000269 PubMed:19497865, ECO:0000269 PubMed:9151906, ECO:0000269 PubMed:9722950}.
KEGG pathways: Staphylococcus aureus infection
Reactome pathways: Formyl peptide receptors bind formyl peptides and many other ligands; G alpha (i) signalling events
GO function: G-protein coupled receptor activity (IEA); receptor activity (IDA)
GO process: chemotaxis (TAS); G-protein coupled receptor signaling pathway (IDA)
GO component: integral component of membrane (IEA); plasma membrane (IEA)
Domains: Formyl peptide receptor-related; GPCR, rhodopsin-like, 7TM; G protein-coupled receptor, rhodopsin-like

Name of this entry: Fpr3, formyl peptide receptor 3 (Mus musculus).